Regulon: IscR regulon
Organism: Neisseria meningitidis MC58
Source: RegPrecise 3
Regulator type: Transcription factor
Regulation mode: activator (repressor)
Size: 2 genes in 1 operons
Method: comparative genomics reconstruction; positions are relative to the first gene's start codon
Biological process: Iron-sulfur cluster biogenesis
Effector: Iron-sulfur cluster redox state
Regulator family: Rrf2
Regulator locus tag: NMB1378
Regulog: IscR - Various betaproteobacteria

Regulated operons:
Operon iscR-iscS2
  Site: ATACTTGACTGAAACACTCAGATAT at -74 (score 6.3)
  iscR (NMB1378): Iron-sulfur cluster regulator IscR
  iscS2 (NMB1379): Cysteine desulfurase (EC 2.8.1.7), IscS subfamily
